Lixisenatide (JAN/USAN/INN)
KEGG drug D09729
Also called: Adlyxin (TN); Lyxumia (TN)

## Properties
- Formula: C215H347N61O65S
- Exact mass: 4855.5443
- Mol weight: 4858.49
- Type: Peptide
- Sequence: His Gly Glu Gly Thr Phe Thr Ser Asp Leu Ser Lys Gln Met Glu Glu Glu Ala Val Arg Leu Phe Ile Glu Trp Leu Lys Asn Gly Gly Pro Ser Ser Gly Ala Pro Pro Ser Lys Lys Lys Lys Lys Lys

## Efficacy
- Antidiabetic, Glucagon-like peptide 1 (GLP-1) receptor agonist

## Targets
- GLP1R

## Pathways of the targets
- Neuroactive ligand-receptor interaction (hsa04080)
- Insulin secretion (hsa04911)

## Class
- Antidiabetic agent
- DG02044  Hypoglycemic agent
- DG01493  GLP-1 receptor agonist

## Classification
- Anatomical Therapeutic Chemical (ATC) classification > A ALIMENTARY TRACT AND METABOLISM > A10 DRUGS USED IN DIABETES > A10B BLOOD GLUCOSE LOWERING DRUGS, EXCL. INSULINS > A10BJ Glucagon-like peptide-1 (GLP-1) analogues > A10BJ03 Lixisenatide
- USP drug classification > Blood Glucose Regulators > Antidiabetic Agents > GLP-1 Receptor Agonist > Lixisenatide
- USP drug classification > Kidney Agents > GLP-1 Receptor Agonist > Lixisenatide
- Drug groups > Antidiabetic agent > DG02044  Hypoglycemic agent > DG01493  GLP-1 receptor agonist
- Target-based classification of drugs > G Protein-coupled receptors > Secretin receptor family > Glucagon > GLP1R
- New drug approvals in the USA [br08319.html] > New molecular entities and new therapeutic biological products
- New drug approvals in Europe [br08329.html] > European public assessment reports (EPAR) authorised medicine
- New drug approvals in Japan [br08318.html] > Drugs with new active ingredients
- New drug approvals in the USA, Europe and Japan [br08328.html] > Approval dates by FDA, EMA and PMDA

## Comment
- ATC code: A10BJ03
- Product (mixture): D11034<JP/US>

## Cross-references
- CAS: 320367-13-3
- PubChem: 124490469
- ChEBI: 85662
